EEF2
Organism: Homo sapiens
Identifier: P13639
Protein name: Elongation factor 2

Regulation collected from pathway and interaction resources:
- EEF2K (Eukaryotic elongation factor 2 kinase) inhibits EEF2 [CA1, Cui2007, HINT, HPRD, HPRD-phos, InnateDB, KEGG, NCI-PID, PhosphoPoint, PhosphoSite, REACH, RLIMS-P, SIGNOR, Sparser, Wang, iPTMnet, phosphoELM; PMID 2458772, 2704236, 3693353, 3906654, 9133370, 15024086, 22669845, 8386634, 91085562, 17287340, 18212344, 18669648, 18767875, 19413330, 19651622, 20068231, 20166139, 16083285, 17081983, 16858730, 23184662, 30218597, 11500364, 12194824, 19152646, 20837011, 21112387, 21203441, 21307130, 22352903, 2261989, 24574971, 24955726, 24958351, 25047940, 25623400, 25686034, 28060762, 29150352, 29337352, 29610153, 30214154, 30686592, 31266475, 31271100, 32245093, 32499677, 32859902, 33341653, 33614241, 33673713, 33734395]
- CDK2 (Cyclin-dependent kinase 2) acts on EEF2 [HPRD, PhosphoSite, REACH, RLIMS-P, Sparser, iPTMnet; PMID 23184662, 24167567, 24958351, 30218597, 31108082]
- CDK1 (Cyclin-dependent kinase 1) acts on EEF2 [NetworKIN, PhosphoSite, REACH; PMID 17570479, 24958351, 30218597]
- PPM1A (Protein phosphatase 1A) acts on EEF2 [DEPOD, HPRD; PMID 2176079, 7548224, 8386634]
- PPP2CA (Serine/threonine-protein phosphatase 2A catalytic subunit alpha isoform) activates EEF2 [DEPOD, HPRD, SIGNOR; PMID 2176079, 2555220, 8386634]
- PPP2CB (Serine/threonine-protein phosphatase 2A catalytic subunit beta isoform) acts on EEF2 [DEPOD; PMID 2176079, 2555220, 8386634]
- TRPM7 (Transient receptor potential cation channel subfamily M member 7) acts on EEF2 [HPRD, PhosphoPoint, REACH; PMID 14594813, 21112387]
- CSK (Tyrosine-protein kinase CSK) inhibits EEF2 [SIGNOR; PMID 24648518]
- DPH5 (Diphthine methyl ester synthase) inhibits EEF2 [SIGNOR; PMID 23486472]
- MAPKAPK3 (MAP kinase-activated protein kinase 3) acts on EEF2 [HPRD, PhosphoPoint; PMID 12171600]
- NEK2 (Serine/threonine-protein kinase Nek2) acts on EEF2 [PhosphoSite, REACH; PMID 30218597]
- PRKAA1+PRKAA2+PRKAB1+PRKAB2+PRKAG1+PRKAG2+PRKAG3 complex inhibits EEF2 [SPIKE; PMID 18353705]
- PRKAA2+PRKAB2+PRKAG2 complex inhibits EEF2 [SPIKE; PMID 18353705]
- Signalling regulators without a cited paper, each activates EEF2: PRL [Wang]
- FOXP3 (Forkhead box protein P3) regulates transcription of EEF2 [HTRIdb; PMID 20554955]
- MYC (Myc proto-oncogene protein) induces transcription of EEF2 [TFactS; PMID 11085504]
- Phosphorylation at Thr54 by EEF2K [HPRD, KEA, PhosphoSite, phosphoELM; PMID 20068231, 91085562]
- Dephosphorylation at Thr57 by PPP2CA [SIGNOR; PMID 8386634]
- Phosphorylation at Thr57 by EEF2K [HPRD, KEA, NCI-PID, PhosphoSite, REACH, RLIMS-P, SIGNOR, Sparser, phosphoELM; PMID 17287340, 18212344, 18669648, 18767875, 19651622, 20068231, 20166139, 8386634, 16083285, 17081983, 91085562, 11500364, 12194824, 19152646, 20837011, 21112387, 21203441, 21307130, 22352903, 22669845, 23184662, 24574971, 24955726, 25047940, 25623400, 25686034, 28060762, 29150352, 29337352, 29610153, 30214154, 30218597, 30686592, 31266475, 31271100, 32245093, 32499677, 32859902, 33341653, 33614241, 33673713, 33734395]; PPP2CA [SIGNOR; PMID 8386634]
- Dephosphorylation at Thr59 by PPP2CA [SIGNOR; PMID 8386634]
- Phosphorylation at Thr59 by EEF2K [HPRD, KEA, PhosphoSite, REACH, RLIMS-P, SIGNOR, Sparser, phosphoELM; PMID 18669648, 18767875, 19413330, 19651622, 20068231, 8386634, 91085562, 22352903, 2261989, 25047940]; PPP2CA [SIGNOR; PMID 8386634]
- Phosphorylation at Thr435 by CDK2 [HPRD, PhosphoSite]
- Phosphorylation at Ser595 by CDK2 [PhosphoSite, REACH, RLIMS-P, Sparser; PMID 23184662, 24167567, 24958351, 30218597, 31108082]; CDK1 [PhosphoSite, REACH; PMID 30218597]; NEK2 [PhosphoSite, REACH; PMID 30218597]
- Methylation at His715 by DPH5 [SIGNOR; PMID 23486472]
- Binding partners, no direction known: EEF2 [HINT, HPRD; PMID 15835887, 2318846]; NDRG1 [HPRD, SPIKE; PMID 17220478, 17145710]; RAD23A [DOMINO, SPIKE; PMID 16712842]; TP53 [BioGRID, HPRD, SPIKE; PMID 12891704, 16713569]

Intercellular roles and location: extracellular, intracellular, receptor
NetPath pathways: Brain-derived neurotrophic factor (BDNF); Thymic stromal lymphopoietin (TSLP)